MNXR165583: dolichol kinase

Reaction: CDP (MNXM1102191) + a di-trans,poly-cis-dolichyl phosphate (MNXM1560871) = CTP (MNXM1103718) + a di-trans,poly-cis-dolichol (MNXM1560868)
Not balanced or not checked.
EC numbers: 2.7.1.108 (dolichol kinase)

The same reaction in each source database:
- Rhea 13133: a di-trans,poly-cis-dolichol + CTP = a di-trans,poly-cis-dolichyl phosphate + CDP + H(+)
